YIR020C (SGD:S000001459)
Organism: Saccharomyces cerevisiae S288C
Type: Gene Ontology causal activity model

Annotated activities:
- YIR020C has no recorded biological process [no data found: GO_REF:0000015]
- YIR020C has no recorded molecular function [no data found: GO_REF:0000015]
Other statements:
- YIR020C (active in cytosol) [direct assay: PMID 40704575]